PNRC1: innate immunity interactions
Curated in InnateDB. Organism: Homo sapiens.

- EGR1 interacts with PNRC1 (physical association; PNRC1 dna). chromatin immunoprecipitation assay, monocyte, peripheral blood, PMID 19374776
- GRB2 interacts with PNRC1 (physical association). anti bait coimmunoprecipitation, epithelial cell, breast adenocarcinoma cell line, PMID 15122321
- PNRC1 interacts with Grb2 (physical association). pull down, PMID 15122321
- RORA interacts with PNRC1 (physical association). two hybrid, PMID 15604093